Doublesex/Mab-3 domain transcription factor DMD-10 regulates ASH-dependent behavioral responses
The Doublesex/Mab-3 domain transcription factor DMD-10 regulates ASH-dependent behavioral responses. Julia Durbeck, et al. PeerJ. 2021;9:e10892. PMC7916532, F6

A simplified model of the signaling pathway that leads to ASH-mediated reversals. Stimuli that are sensed by ASH (in this article we test nose touch and high osmolarity, and use optogenetic stimulation of ASH) cause the release of glutamate from ASH. These glutamatergic signals are received by interneurons, including the command interneuron AVA, which send signals to DA/VA motor neurons that cause the initiation of a reversal. Our data supports a model in which DMD-10 acts to promote glutamate release by ASH.

Possible Homo sapiens genes, matched automatically to the figure's text: DMD
